Cyanides
Bos taurus, Comparative Toxicogenomics Database, MeSH D003486

Interactions in context:
- 6-hydroxy-2,5,7,8-tetramethylchroman-2-carboxylic acid inhibits the reaction [[[LPO protein co-treated with Hydrogen Peroxide] results in increased oxidation of Acrylonitrile] which results in increased chemical synthesis of Cyanides] (PMID 19825401)
- Acetylcysteine promotes the reaction [[[LPO protein co-treated with Hydrogen Peroxide] results in increased oxidation of Acrylonitrile] which results in increased chemical synthesis of Cyanides] (PMID 19825401)
- Cysteine promotes the reaction [[[LPO protein co-treated with Hydrogen Peroxide] results in increased oxidation of Acrylonitrile] which results in increased chemical synthesis of Cyanides] (PMID 19825401)
- Glutathione promotes the reaction [[[LPO protein co-treated with Hydrogen Peroxide] results in increased oxidation of Acrylonitrile] which results in increased chemical synthesis of Cyanides] (PMID 19825401)
- Indomethacin inhibits the reaction [[[LPO protein co-treated with Hydrogen Peroxide] results in increased oxidation of Acrylonitrile] which results in increased chemical synthesis of Cyanides] (PMID 19825401)
- [[LPO protein co-treated with Hydrogen Peroxide] results in increased oxidation of Acrylonitrile] which results in increased chemical synthesis of Cyanides (PMID 19825401)
- Penicillamine promotes the reaction [[[LPO protein co-treated with Hydrogen Peroxide] results in increased oxidation of Acrylonitrile] which results in increased chemical synthesis of Cyanides] (PMID 19825401)
- Quercetin inhibits the reaction [[[LPO protein co-treated with Hydrogen Peroxide] results in increased oxidation of Acrylonitrile] which results in increased chemical synthesis of Cyanides] (PMID 19825401)
- resorcinol inhibits the reaction [[[LPO protein co-treated with Hydrogen Peroxide] results in increased oxidation of Acrylonitrile] which results in increased chemical synthesis of Cyanides] (PMID 19825401)
- Sodium Azide inhibits the reaction [[[LPO protein co-treated with Hydrogen Peroxide] results in increased oxidation of Acrylonitrile] which results in increased chemical synthesis of Cyanides] (PMID 19825401)
- Sodium Nitrite promotes the reaction [[[LPO protein co-treated with Hydrogen Peroxide] results in increased oxidation of Acrylonitrile] which results in increased chemical synthesis of Cyanides] (PMID 19825401)
